Category: bZIP
Organism: Homo sapiens
Source: Lambert2018, binding domain

Members (71):
- APC2, ATF1, ATF2, ATF3, ATF4, ATF5, ATF6, ATF6B, ATF7, BACH1, BACH2, BATF, BATF2, BATF3, BEND4, CCDC3, CCDC83, CEBPA, CEBPB, CEBPD, CEBPE, CEBPG, CREB1, CREB3, CREB3L1, CREB3L2, CREB3L3, CREB3L4, CREB5, CREBL2, CREBRF, CREBZF, CREM, DBP, DDIT3, FOS, FOSB, FOSL1, FOSL2, GULP1, HLF, HOOK2, IQGAP1, JDP2, JUN, JUNB, JUND, KIF15, KRT13, MAF
- MAFA, MAFB, MAFF, MAFG, MAFK, MORC3, NDC80, NFE2, NFE2L1, NFE2L2, NFE2L3, NFIL3, NRBF2, NRL, OBI1, PPP1R21, RAB11FIP4, SCOC, TEF, TRAK2, XBP1